zinc finger protein 185
KEGG ortholog K24423
Symbol: ZNF185

## Functional classification
- KEGG Orthology (KO) > Brite Hierarchies > Protein families: signaling and cellular processes > Domain-containing proteins not elsewhere classified
- Domain-containing proteins not elsewhere classified > LIM domain-containing proteins > Other lim domain-containing proteins

## Genes in model organisms
- Homo sapiens (human): ZNF185
- Mus musculus (house mouse): Zfp185
- Danio rerio (zebrafish): znf185

## References
- Heiss NS et al. Genomic structure of a novel LIM domain gene (ZNF185) in Xq28 and comparisons with the orthologous murine transcript. Genomics 43:329-38 (1997) PMID:9268636
